alginate biosynthesis locus of Pseudomonas aeruginosa (PUL0572)

Experimentally studied polysaccharide utilization locus (dbCAN-PUL).
Substrate: alginate
Direction: biosynthesis
Organism: Pseudomonas aeruginosa
Genome: CP007224.1, 1516668-1533320
Loci: PA96_1392-PA96_1403
Evidence: enzyme activity assay
PMID: 8335634
CAZyme families: GT2,PL5_1
Paper: Characterization of the Pseudomonas aeruginosa alginate lyase gene (algL): cloning, sequencing, and expression in Escherichia coli. 8335634, J Bacteriol. 1993 Aug;175(15):4780-9. doi: 10.1128/jb.175.15.4780-4789.1993.

Mucoid strains of Pseudomonas aeruginosa produce a viscous exopolysaccharide called alginate and also express alginate lyase activity which can degrade this polymer. By transposon mutagenesis and gene replacement techniques, the algL gene encoding a P. aeruginosa alginate lyase enzyme was found to reside between algG and algA within the alginate biosynthetic gene cluster at 35 min on the P. aeruginosa chromosome. DNA sequencing data for algL predicted a protein product of ca. 41 kDa, including a 27-amino-acid signal sequence, which would be consistent with its possible localization in the periplasmic space. Expression of the algL gene in Escherichia coli cells resulted in the expression of alginate lyase activity and the appearance of a new protein of ca. 39 kDa detected on sodium dodecyl sulfate-polyacrylamide gels. In mucoid P. aeruginosa strains, expression of algL was regulated by AlgB, which also controls expression of other genes within the alginate gene cluster. Since alginate lyase activity is associated with the ability to produce and secrete alginate polymers, alginate lyase may play a role in alginate production.

Genes in order:

PA96_1392 (algA), 1-1446 (-): signal transduction protein, AraC_binding
PA96_1393 (algF), 1644-2294 (-): alginate o-acetyltransferase AlgF
PA96_1394 (algJ), 2367-3542 (-): alginate o-acetyltransferase AlgJ
PA96_1395 (algI), 3557-5119 (-): transporter, TC 2.A.50.2.1
PA96_1396 (algL), 5361-6464 (-): CAZyme, PL5_1
PA96_1397 (algX), 6468-7892 (-): alginate biosynthesis protein AlgX
PA96_1398 (algG), 7905-9536 (-): alginate-c5-mannuronan-epimerase AlgG
PA96_1399 (algE), 9557-11029 (-): transporter, TC 1.B.13.1.1
PA96_1400 (algK), 11026-12453 (-): alginate biosynthetic protein AlgK precursor
PA96_1401 (alg44), 12467-13636 (-): alginate biosynthesis protein Alg44
PA96_1402 (alg8), 13719-15200 (-): CAZyme, GT2
PA96_1403 (algD), 15343-16653 (-): GDP-mannose 6-dehydrogenase AlgD